MNXR183086: reaction in the MetaNetX namespace

Reaction: D-mannose (MNXM1364107) + (Man)1(*)2 (MNXM731706) = (Man)1(*)2 (MNXM731705) + H2O (WATER)
Not balanced or not checked.

The same reaction in each source database:
- ModelSEED rxn39622: H2O + (Man)1(*)2 = D-Mannose + (Man)1(*)2
